Inhibition, Na+/I- symporter (NIS) leads to Thyroxine (T4) in serum, Decreased
Key event relationship 2232, AOP-Wiki
Upstream event: Inhibition, Na+/I- symporter (NIS)
Downstream event: Thyroxine (T4) in serum, Decreased

Taxa (evidence): African clawed frog, mammals (high), fish (moderate), Amphibia (moderate)

Part of:
- Sodium Iodide Symporter (NIS) Inhibition leading to altered amphibian metamorphosis (AOP 176)

Taxonomic applicability:
Taxonomic: According to the evaluation of the empirical taxonomic domain of applicability (tDOA) of an adverse outcome pathway network for thyroid hormone system disruption (THSD) by Haigis et al., 2023, the level of confidence for a linkage between NIS inhibition and reduced thyroid hormone (TH) levels was considered high for mammals (Buckalew et al., 2020, Concilio et al., 2020, Dayem et al., 2008, Hallinger et al., 2017, Heltemes et al., 2003, Schmutzler et al., 2007, Selmi-Ruby et al., 2003, Wang et al., 2018) and moderate for fish and amphibians (Concilio et al., 2020, Hornung et al., 2010, Lindenthal et al., 2009, McMullen et al., 2017, Opitz et al., 2006; Opitz and Kloas, 2010, Thienpont et al., 2011). This was supported by structural protein conservation analysis by Lalone et al., 2018 and Haigis et al., 2023. Structural protein conservation of mammalian, fish, amphibian, reptilian and avian NIS was found compared to the human (Homo sapiens) protein target using the U.S. Environmental Protection Agency’s Sequence Alignment to Predict Across Species Susceptibility (SeqAPASS v6.0; seqapass.epa.gov/seqapass/) tool, while acknowledging the potential existence of interspecies differences in conservation. No empirical evidence linking NIS inhibition to THSD was found for reptiles and birds.

References:
Buckalew, A. R., Wang, J., Murr, A. S., Deisenroth, C., Stewart, W. M., Stoker, T. E., and Laws, S. C. (2020). Evaluation of potential sodium-iodide symporter (NIS) inhibitors using a secondary Fischer rat thyroid follicular cell (FRTL-5) radioactive iodide uptake (RAIU) assay. Arch. Toxicol. 94, 873–885.
Concilio, S. C., Zhekova, H. R., Noskov, S. Y., and Russell, S. J. (2020). Inter-species variation in monovalent anion substrate selectivity and inhibitor sensitivity in the sodium iodide symporter (NIS). PLoS One 15, e0229085.
Dayem, M., Basquin, C., Navarro, V., Carrier, P., Marsault, R., Chang, P., Huc, S., Darrouzet, E., Lindenthal, S., and Pourcher, T. (2008). Comparison of expressed human and mouse sodium/iodide symporters reveals differences in transport properties and subcellular localization. J. Endocrinol. 197, 95–109.
Haigis A-C., Vergauwen L., LaLone C.A., Villeneuve D.L., O'Brien J.M., Knapen D. (2023). Cross-species applicability of an adverse outcome pathway network for thyroid hormone system disruption. Toxicol Sci. 195, 1-27.
Hallinger, D. R., Murr, A. S., Buckalew, A. R., Simmons, S. O., Stoker, T. E., and Laws, S. C. (2017). Development of a screening approach to detect thyroid disrupting chemicals that inhibit the human sodium iodide symporter (NIS). Toxicol. In Vitro 40, 66–78.
Heltemes, L. M., Hagan, C. R., Mitrofanova, E. E., Panchal, R. G., Guo, J., and Link, C. J. (2003). The rat sodium iodide symporter gene permits more effective radioisotope concentration than the human sodium iodide symporter gene in human and rodent cancer cells. Cancer Gene Ther. 10, 14–22.
Hornung, M. W., Degitz, S. J., Korte, L. M., Olson, J. M., Kosian, P. A., Linnum, A. L., and Tietge, J. E. (2010). Inhibition of thyroid hormone release from cultured amphibian thyroid glands by methimazole, 6-propylthiouracil, and perchlorate. Toxicol. Sci. 118, 42–51.
Lalone, C. A., Villeneuve, D. L., Doering, J. A., Blackwell, B. R., Transue, T. R., Simmons, C. W., Swintek, J., Degitz, S. J., Williams, A. J., and Ankley, G. T. (2018). Evidence for cross species extrapolation of mammalian-based high-throughput screening assay results. Environ. Sci. Technol. 52, 13960–13971.
Lindenthal, S., Lecat-Guillet, N., Ondo-Mendez, A., Ambroise, Y., Rousseau, B., and Pourcher, T. (2009). Characterization of small-molecule inhibitors of the sodium iodide symporter. J. Endocrinol. 200, 357–365.
McMullen, J., Ghassabian, A., Kohn, B., and Trasande, L. (2017). Identifying subpopulations vulnerable to the thyroid-blocking effects of perchlorate and thiocyanate. J. Clin. Endocrinol. Metab. 102, 2637–2645.
Opitz, R., Trubiroha, A., Lorenz, C., Lutz, I., Hartmann, S., Blank, T., Braunbeck, T., and Kloas, W. (2006). Expression of sodium-iodide symporter mRNA in the thyroid gland of Xenopus laevis tadpoles: Developmental expression, effects of antithyroidal compounds, and regulation by TSH. J. Endocrinol. 190, 157–170.
Opitz, R., and Kloas, W. (2010). Developmental regulation of gene expression in the thyroid gland of Xenopus laevis tadpoles. Gen. Comp. Endocrinol. 168, 199–208.
Schmutzler, C., Gotthardt, I., Hofmann, P. J., Radovic, B., Kovacs, G., Stemmler, L., Nobis, I., Bacinski, A., Mentrup, B., Ambrugger, P., et al. (2007). Endocrine disruptors and the thyroid gland-a combined in vitro and in vivo analysis of potential new biomarkers. Environ. Health Perspect. 115, 77–83.
Selmi-Ruby, S., Watrin, C., Trouttet-Masson, S., Bernier-Valentin, F., Flachon, V., Munari-Silem, Y., and Rousset, B. (2003). The porcine sodium/iodide symporter gene exhibits an uncommon expression pattern related to the use of alternative splice sites not present in the human or murine species. Endocrinology 144, 1074–1085.
Thienpont, B., Tingaud-Sequeira, A., Prats, E., Barata, C., Babin, P. J., and Raldua, D. (2011). Zebrafish eleutheroembryos provide a suitable vertebrate model for screening chemicals that impair thyroid hormone synthesis. Environ. Sci. Technol. 45, 7525–7532.
Wang, J., Hallinger, D. R., Murr, A. S., Buckalew, A. R., Simmons, S. O., Laws, S. C., and Stoker, T. E. (2018). High-throughput screening and quantitative chemical ranking for sodium-iodide symporter inhibitors in ToxCast phase I chemical library. Environ. Sci. Technol. 52, 5417–5426.